AT5G42170, GDSL esterase/lipase (Arabidopsis thaliana)
======================================================

Lipid-related gene in the LIPID MAPS Proteome Database (LMP010327). Gene ID 834222. UniProt Q9FHW9.

Synonyms: MJC20.28; MJC20_28
Alternate names: GDSL esterase/lipase
EC Number: 3.1.1.-
Similarity: Belongs to the 'GDSL' lipolytic enzyme family. {ECO:0000305}.
Subcellular Location: Secreted {ECO:0000305}.
BioCyc pathways: triacylglycerol degradation
GO function: hydrolase activity, acting on ester bonds (IEA)
GO process: lipid catabolic process (IEA)
GO component: extracellular region (IEA)
Domains: Lipase, GDSL